A lipid-related gene of Rattus norvegicus (LIPID MAPS Proteome Database).

EC Number: 1.-.-.-
Cofactor: Name=Fe cation; Xref=ChEBI:CHEBI:24875; Evidence= ;
Function: Required for alpha-hydroxylation of free fatty acids and the formation of alpha-hydroxylated sphingolipids
Induction: Up-regulated in sciatic nerve during myelination. Up- regulated in differentiating cultured Schwann cells
Similarity: Belongs to the sterol desaturase family. SCS7 subfamily
Similarity: Contains 1 cytochrome b5 heme-binding domain
Subcellular Location: Endoplasmic reticulum membrane; Multi-pass membrane protein. Microsome membrane ; Multi-pass membrane protein .
Tissue Specificity: Detected in oligodendrocytes (at protein level). Detected in sciatic nerve. {ECO:0000269 PubMed:16998236, ECO:0000269 PubMed:17901466}.
GO function: fatty acid alpha-hydroxylase activity (IEA); heme binding (IEA); iron ion binding (IEA)
GO process: central nervous system myelin maintenance (IEA); fatty acid biosynthetic process (IEA); lipid modification (IEA); peripheral nervous system myelin maintenance (IEA); regulation of cell proliferation (IEA); regulation of hair cycle (IEA); sebaceous gland cell differentiation (IEA); sphingolipid metabolic process (IEA)
GO component: endoplasmic reticulum (IEA); integral component of membrane (IEA)
Domains: Cytochrome b5, heme-binding site; Cytochrome b5-like heme/steroid binding domain; Fatty_acid_hydroxylase; Inositolphosphorylceramide-B hydroxylase

Together, these records describe Fa2h, fatty acid 2-hydroxylase (Rattus norvegicus).